RHEA:87731: 1,3-dichloropropane + H2O = 3-chloropropanol + chloride + H(+)

Participants:
- 1,3-dichloropropane: CHEBI:137978; formula C3H6Cl2, charge 0
- H2O [water]: CHEBI:15377; formula H2O, charge 0; SMILES O
- 3-chloropropanol: CHEBI:47107; formula C3H7ClO, charge 0
- chloride: CHEBI:17996; formula Cl, charge -1; SMILES [Cl-]
- H(+) [hydron]: CHEBI:15378; formula H, charge 1; SMILES [H+]
Status: approved, chemically balanced.
Specific form of: 1-haloalkane + H2O = a halide anion + a primary alcohol + H(+) (RHEA:19081)

Literature: PMID:4019411
